# AT2G27360, GDSL esterase/lipase (Arabidopsis thaliana)

Lipid-related gene in the LIPID MAPS Proteome Database (LMP010286). Gene ID 817279. UniProt Q9ZQI3.

Synonyms: F12K2.6; F12K2_6
EC Number: 3.1.1.-
Similarity: Belongs to the 'GDSL' lipolytic enzyme family. {ECO:0000305}.
Subcellular Location: Secreted {ECO:0000305}.
BioCyc pathways: sinapate ester biosynthesis
GO function: hydrolase activity, acting on ester bonds (IEA)
GO process: lipid catabolic process (IEA)
GO component: extracellular region (IEA)
Domains: Lipase, GDSL